cis-37-C60oyl-ACP (cpd16930) in ModelSEED biochemistry

formula C71H137N2O9PRS, charge -1, mass 1225.0

Formed in:
- S-Adenosyl-L-methionine + cis-37-C59oyl-ACP <=> S-Adenosyl-homocysteine + H+ + cis-37-C60oyl-ACP (rxn13495)
Consumed in:
- S-Adenosyl-L-methionine + cis-37-C60oyl-ACP <=> S-Adenosyl-homocysteine + H+ + trans-cyclopropane-methoxy-meroacid-1-ACP (rxn13446)